Curated chemical-gene interactions, Comparative Toxicogenomics Database
Organism: Homo sapiens

The compound results in increased secretion of protein:
- KLK3 (PMID 20363314)

Compound: phosphinothricin (MeSH C003121)
